# APOC3
Organism: Homo sapiens
Protein name: Apolipoprotein C-III

Receptors in cell-cell communication lists:
- SDC2 (Syndecan-2): listed by CellTalkDB, LIANA consensus, LRdb, NicheNet v2, OmniPath ligrecextra, Ramilowski 2015, iTALK; putative; PMID 27400128
- TLR2 (Toll-like receptor 2): listed by CellTalkDB, LIANA consensus, LRdb, NicheNet v2, OmniPath ligrecextra, Ramilowski 2015, iTALK; putative; PMID 32196115
- LDLR (Low-density lipoprotein receptor): listed by CellTalkDB, ConnectomeDB2025, LIANA consensus, LRdb, NicheNet v2, OmniPath ligrecextra; inferred from the human pair; inhibition; PMID 27400128
- LRP1 (Prolow-density lipoprotein receptor-related protein 1): listed by CellTalkDB, ConnectomeDB2025, LIANA consensus, LRdb, NicheNet v2, OmniPath ligrecextra; inferred from the human pair; PMID 27400128
- LRP2 (Low-density lipoprotein receptor-related protein 2): listed by CellTalkDB, LIANA consensus, LRdb, NicheNet v2, OmniPath ligrecextra; PMID 32196115